Organism: Escherichia coli K-12 MG1655
Source: RegulonDB 14.5
Regulator type: transcription factor
Targets: 13 genes (7 activated, 6 repressed, 0 both)
Site symmetry: inverted-repeat
Sequences: binding site in capitals, flanks in lower case

Regulated transcription units and genes:
- csgDEFG (promoter csgDp3, sigma38): csgD, DNA-binding transcriptional dual regulator CsgD; csgE, curli assembly component CsgE; csgF, curli assembly component CsgF; csgG, curli secretion channel
    repressor; weak evidence (gene expression analysis). PMID 16000739
- yjbE (promoter yjbEp1, sigma70): yjbE, uncharacterized protein YjbE
    activator, site aatcataccgTGAGGTTAATCCTAAaatagatttt at -209.0 from the transcription start; weak evidence (a person inferred or reviewed a computer inference of sequence function based on similarity to a consensus sequence.; gene expression analysis). PMID 17379715
- csgDEFG (promoter csgDp1, sigma70): csgD, DNA-binding transcriptional dual regulator CsgD; csgE, curli assembly component CsgE; csgF, curli assembly component CsgF; csgG, curli secretion channel
    repressor; weak evidence (gene expression analysis). PMID 16000739
- flhDC (promoter flhDp, sigma70): flhD, DNA-binding transcriptional dual regulator FlhD; flhC, DNA-binding transcriptional dual regulator FlhC
    repressor, site ttgcgtcgatTTAGGAAAAATCTTAgataagtgta at 11.0 from the transcription start; confirmed evidence (binding of purified proteins; site mutation; gene expression analysis). PMID 12864862, 29487239
- rcsA (promoter rcsAp, sigma70): rcsA, DNA-binding transcriptional activator RcsA
    activator, site ctgatattatTAGTGAATTGCCATTaatataattc at -172.0 from the transcription start; weak evidence (automated inference based on similarity to consensus sequences; gene expression analysis). PMID 9882673
    activator, site catgttatccTAAGGATTATCCGAAaaataatacc at -125.0 from the transcription start; confirmed evidence (binding of purified proteins; site mutation; binding of cellular extracts). PMID 10702265
- wza-wzb-wzc-wcaAB (promoter wzap1, sigma70): wza, outer membrane polysaccharide export protein Wza; wzb, protein-tyrosine phosphatase; wzc, protein-tyrosine kinase Wzc; wcaA, UDP-glucuronate:2-O-Ac-β-D-Gal-(1->3)-α-L-Fuc-(1->4)-2/3-O-Ac-α-L-Fuc-(1->3)-β-D-Glc-PP-Und β-(1,3)-glucuronosyltranferase; wcaB, colanic acid biosynthesis acetyltransferase WcaB
    activator, site taaaaaccatATTGAATGACACTTAatataattct at -83.0 from the transcription start; weak evidence (automated inference based on similarity to consensus sequences; gene expression analysis). PMID 9882673
    activator, site attgtcaaccTAAAGAAACTCCTAAaaaccatatt at -105.0 from the transcription start; confirmed evidence (binding of purified proteins; site mutation). PMID 10702265, 1943696, 8763957

Regulon: RcsAB regulon
RcsB protein for "Regulator capsule synthesis B," is a response regulator that belongs to the multicomponent RcsF/RcsC/RcsD/RcsA-RcsB phosphorelay system and is involved in the regulation of the synthesis of colanic acid capsule, cell division, periplasmic proteins, motility, and a small RNA |. The response regulator RcsB is the principal regulator of this system and it may form complexes with the RcsA auxiliary protein (forming a heterodimer) , while RcsB activates the others genes independently (in the form of a homodimer) . RcsC is a sensor histidine kinase and is known to be a transmembrane protein composed of three domains: the external sensory domain (amino terminal), a cytoplasmic transmitter domain (carboxyl terminal), and a transmembrane hydrophobic central domain (unknown function).
Encoded by: rcsB, rcsA
Also called: RcsAB
Active forms: RcsAB
